# Aminoacetone + CO2 <=> L-2-Amino-3-oxobutanoic acid
KEGG reaction R03758

Equation:
Aminoacetone + CO2 <=> L-2-Amino-3-oxobutanoic acid

Compounds:
- CO2 (C00011, CO2)
- Aminoacetone (C01888, C3H7NO)
- L-2-Amino-3-oxobutanoic acid (C03508, C4H7NO3)

Substrate-product pairs:
- Aminoacetone / L-2-Amino-3-oxobutanoic acid (RC00675)

Pathways:
- Glycine, serine and threonine metabolism (map00260)
- Metabolic pathways (map01100)

Enzymes:
- 3-hydroxy acid dehydrogenase (EC 1.1.1.381)

Comment:
- spontaneous
- the second step of two-step reaction (see R10852, R10851+R03758)

Cross-references:
- RHEA: 25656
